Reactions and enzymes of one metabolic pathway
1. L-selenocysteine + reduced acceptor = selenide + L-alanine + acceptor
   enzyme: selenocysteine lyase (EC 4.4.1.16) [Homo sapiens SCLY; Mus musculus Scly; Escherichia coli K-12 csdA, sufS; Arabidopsis thaliana NFS2]
   note: natural substrates
   ids: KEGG R03599; MetaCyc SELENOCYSTEINE-LYASE-RXN; SABIO-RK 3381; BRENDA BR48362
2. S-methyl-L-methionine + L-selenocysteine = L-methionine + Se-methyl-L-selenocysteine + H+
   enzyme: selenocysteine Se-methyltransferase (EC 2.1.1.280)
   note: natural substrates
   ids: MetaCyc RXN-14164; BRENDA BR49053
3. L-seryl-tRNASec + selenophosphate = L-selenocysteinyl-tRNASec + phosphate
   enzyme: L-seryl-tRNASec selenium transferase (EC 2.9.1.1) [Escherichia coli K-12 selA]
   note: natural substrates, nucleotide
   ids: KEGG R08219; BRENDA BR2406
4. ATP + L-seryl-tRNASec = ADP + O-phospho-L-seryl-tRNASec
   enzyme: O-phosphoseryl-tRNASec kinase (EC 2.7.1.164) [Homo sapiens PSTK; Mus musculus Pstk]
   note: natural substrates, generic, nucleotide
   ids: BRENDA BR49063
5. ATP + selenide + H2O = AMP + selenophosphate + phosphate
   enzyme: selenide, water dikinase (EC 2.7.9.3) [Homo sapiens SEPHS1, SEPHS2; Mus musculus Sephs1, Sephs2; Escherichia coli K-12 selD]
   note: natural substrates
   ids: KEGG R03595; MetaCyc 2.7.9.3-RXN; BRENDA BR48098
6. O-phospho-L-seryl-tRNASec + selenophosphate + H2O = L-selenocysteinyl-tRNASec + 2 phosphate
   enzyme: O-phospho-L-seryl-tRNASec:L-selenocysteinyl-tRNA synthase (EC 2.9.1.2) [Homo sapiens SEPSECS; Mus musculus Sepsecs]
   note: natural substrates, generic, nucleotide
   ids: BRENDA BR49066
Gene names in square brackets are Swiss-Prot proteins with that EC number.

Pathway: selenocysteine biosynthesis (BRENDA pathway; reactions matched in BKMS-react)